Heme O biosynthesis in Bordetella parapertussis (strain 12822 / ATCC BAA-587 / NCTC 13253)

Class: Porphyrin-containing compound metabolism

Sub-pathway: heme O from protoheme
Step 1 of 1: Protoheme IX farnesyltransferase, gene ctaB (BPP4234), UniProt Q7W316, EC 2.5.1.141
  heme b + (2E,6E)-farnesyl diphosphate + H2O = Fe(II)-heme o + diphosphate [RHEA:28070]
  Location: Cell inner membrane; Multi-pass membrane protein
  Function: Converts heme B (protoheme IX) to heme O by substitution of the vinyl group on carbon 2 of heme B porphyrin ring with a hydroxyethyl farnesyl side group.
  Evidence for the pathway: by sequence model
